OptFlux repository model iCyh755: Histidine metabolism
Organism: an organism that the file does not name
12 reactions and 12 genes.
The model file names no subsystems; reactions are grouped by the subsystem or pathway that their identifiers have in BiGG, VMH, KEGG or MetaCyc, so a group may be only a fragment of its pathway.

1. 1-(5-Phospho-D-ribosyl)-ATP:pyrophosphate phosphoribosyl-transferase (rxn00789), EC 2.4.2.17
   ATP + PRPP → PPi + Phosphoribosyl-ATP  (cytosol)
   Genes: Cyan8802_2764 and Cyan8802_1384

2. Phosphoribosyl-ATP pyrophosphohydrolase (rxn02834), EC 3.6.1.31
   H2O + Phosphoribosyl-ATP → H+ + PPi + Phosphoribosyl-AMP  (cytosol)
   Genes: Cyan8802_3403

3. 1-(5-phospho-D-ribosyl)-AMP 1,6-hydrolase (rxn02835), EC 3.5.4.19
   H2O + H+ + Phosphoribosyl-AMP → phosphoribosylformiminoaicar-phosphate  (cytosol)
   Genes: Cyan8802_3403

4. N-(5'-Phospho-D-ribosylformimino)-5-amino-1- (rxn03175), EC 5.3.1.16
   phosphoribosylformiminoaicar-phosphate → phosphoribulosylformimino-AICAR-phosphate  (cytosol)
   Genes: Cyan8802_0338

5. Imidazole-glycerol-3-phosphate synthase (rxn03135), EC 2.4.2.-, 4.1.3.-, 4.3.2.10
   L-Glutamine + phosphoribulosylformimino-AICAR-phosphate → L-Glutamate + H+ + D-erythro-imidazol-glycerol-phosphate + AICAR  (cytosol)
   Genes: Cyan8802_0714 and Cyan8802_1529

6. 5-Amino-2-oxopentanoate:2-oxoglutarate aminotransferase (rxn02320), EC 2.6.1.9
   L-Glutamate + imidazole acetol-phosphate → 2-Oxoglutarate + H+ + L-histidinol-phosphate  (cytosol)
   Genes: Cyan8802_1499

7. L-Histidinol-phosphate phosphohydrolase (rxn02160), EC 3.1.3.15
   H2O + L-histidinol-phosphate → H+ + Phosphate + L-Histidinol  (cytosol)
   Genes: Cyan8802_0089

8. L-Histidinol:NAD+ oxidoreductase (rxn02159), EC 1.1.1.23
   NAD + L-Histidinol ⇌ NADH + H+ + L-Histidinal  (cytosol)
   Genes: Cyan8802_0200 or Cyan8802_3453

9. L-Histidinal:NAD+ oxidoreductase (rxn00863), EC 1.1.1.23
   H2O + NAD + L-Histidinal → NADH + 2 H+ + L-Histidine  (cytosol)
   Genes: Cyan8802_0200 or Cyan8802_3453

10. L-Histidine carboxy-lyase (rxn00866), EC 4.1.1.28
   H+ + L-Histidine → CO2 + Histamine  (cytosol)
   Genes: Cyan8802_0909

11. D-erythro-1-(Imidazol-4-yl)glycerol 3-phosphate hydro-lyase (rxn02473), EC 4.2.1.19
   H+ + D-erythro-imidazol-glycerol-phosphate → H2O + imidazole acetol-phosphate  (cytosol)
   Genes: Cyan8802_0089

12. N-Formyl-L-aspartate amidohydrolase (rxn00376), EC 3.5.1.15
   H2O + N-Formyl-L-aspartate ⇌ L-Aspartate + Formate  (cytosol)
   Genes: Cyan8802_0370

Genes: Cyan8802_2764, Cyan8802_1384, Cyan8802_0200, Cyan8802_3453, Cyan8802_0089, Cyan8802_1499, Cyan8802_3403, Cyan8802_0338, Cyan8802_0714, Cyan8802_1529, Cyan8802_0370, Cyan8802_0909